MNXR129743: glutamate--cysteine ligase

Reaction: S-methyl-L-cysteine + alpha-Aminoethylglutarate + ATP = alpha-Aminoethylglutaryl-S-methyl-L-cysteine + ADP + phosphate
Not balanced or not checked.
EC numbers: 6.3.2.2 (glutamate--cysteine ligase)

The same reaction in each source database:
- SABIO-RK 10468: ATP + S-Methyl-L-cysteine + alpha-Aminoethylglutarate = ADP + Phosphate + alpha-Aminoethylglutaryl-S-methyl-L-cysteine
